Scarlet Red
Bos taurus, Comparative Toxicogenomics Database, MeSH C009213

Scarlet Red binds to protein:
- CAT (PMID 28613393)
